Pathway figure: Cross-talk among different signaling pathways involved in MDSCs expansion, activation and function
Paper: The Yin and Yang of Myeloid Derived Suppressor Cells. Snehil Budhwar, et al. Front Immunol. 2018;9:2776. PMC6280921, Figure 1
Automatic matches of the figure's words to Homo sapiens gene names (unchecked): MIR494, MYD88, PTEN, CD4

Caption: Cross-talk among different signaling pathways involved in MDSCs expansion, activation and function. Schematic representation of possible pathways involved in MDSCs expansion, activation and function. Black solid line represents known pathway for MDSCs proliferation whereas black dotted line represents predicted pathway and crosstalk that can be involved in MDSCs regulation. How NOTCH pathway and Wnt pathway directly regulate MDSCs expansion is shown with a question mark. The positive and negative regulatory function of MDSCs is depicted in lower part of figure. PGE2, Prostaglandin E2; M-CSF, Macrophage colony stimulating factor; GM-CSF, Granulocyte-macrophage colony stimulating factor; IL-1β, Interleukin 1 Beta; IL-6, Interleukin 6; IL-10, Interleukin 10; LPS, Lipopolysacchharide;TGF-β, Transforming growth factor Beta; PI3K, Phosphoinositide 3-kinase; AKT-Protein kinase B, a serine threonine specific protein kinase; PTEN, Phosphatase and tensin homolog; MAPK, A mitogen-activated protein kinase; ERK, Extracellular Signal-regulated Kinase; JAK, Janus kinases; STAT, Signal transducer and activator of transcription; TLR, Toll like receptor; Myd88, Myeloid differentiation primary response 88; NF-κβ, nuclear factor kappa-light-chain-enhancer of activated B; NK, natural killer cells; IFN-γ, Interferon gamma; Treg, T regulatory.
